Category: NCAM
Organism: Homo sapiens
Source: CellChatDB, pathway

Members (4):
1. FGFR1, L1CAM, NCAM1, NCAM2